Complex: MUS81-EME2 structure-specific endonuclease complex
Organism: Homo sapiens
Complex Portal accession: CPX-586
Also called: MUS81-MMS4 endonuclease complex; MUS81 complex; Deoxyribonuclease complex MUS81-MMS4; Deoxyribonuclease complex MUS81-EME2
Assembly: Heterodimer

Structure-specific endonuclease that plays an important role in rescuing stalled replication forks and resolving the mitotic recombination intermediates. The complex recognizes the branched DNA intermediates and typically cleaves 3-6 base pairs of the 5-prime regions of the junction crossover point. Preferentially cleaves four-way DNA junctions, such as nicked Holliday Junctions (nHJs), D-loops, 3-prime flap DNA substrates and splayed-arm DNA (not found in MUS81-EME complex) that contain an exposed 5-prime DNA strand end at or close to the junction crossover point and replication forks, via the “nick and counternick” mechanism. DNA binding induces conformational changes in the linkers connecting the nuclease and HhH2 domains of MUS81 and EME2, which transforms the complex from a compact to an open state. These changes unmask the hydrophobic wedge that separates pre‐ and post‐nick duplex and create the 5-prime end binding pocket facilitating the DNA substrate bending by the complex, ultimately placing the incision strand at the active site of MUS81.

Gene Ontology: endodeoxyribonuclease complex (GO:1905347); endodeoxyribonuclease activity (GO:0004520); 3'-flap-structured DNA binding (GO:0070337); double-strand break repair (GO:0006302); replication fork processing (GO:0031297); nuclear replication fork (GO:0043596)

Components:
EME2 (Structure-specific endonuclease subunit EME2, UniProt A4GXA9), 1 copy
magnesium(2+) (CHEBI:18420), 2 copies
MUS81 (Structure-specific endonuclease subunit MUS81, UniProt Q96NY9), 1 copy

EC: 3.1.22
Reactome: R-HSA-8933489
PDB structures: 7f6l
Evidence: physical interaction evidence used in manual assertion (ECO:0000353); intact:EBI-12506381
References: PMID 35290797, PMID 17289582